# arylsulfatase (atsA, PA0183)

Organism: Pseudomonas aeruginosa PAO1
Location: Cytoplasmic
General function: metabolic process
Specific function: arylsulfatase activity, phosphoric diester hydrolase activity, sulfuric ester hydrolase activity, catalytic activity

## Gene Ontology
Function: arylsulfatase activity; phosphoric diester hydrolase activity; sulfuric ester hydrolase activity; catalytic activity
Process: metabolic process